BUD25 (SGD:S000007590)
Organism: Saccharomyces cerevisiae S288C
Type: Gene Ontology causal activity model

Annotated activities:
- BUD25 has no recorded molecular function [GO_REF:0000015]
- BUD25 acts in cellular bud site selection [PMID 11452010]
Other statements:
- BUD25 has no recorded location [GO_REF:0000015]